LncRNAs involved in diabetic foot ulcer healing
Therapeutic potential of exosomal lncRNAs derived from stem cells in wound healing: focusing on mesenchymal stem cells. Ali Morabbi, et al. Stem Cell Res Ther. 2025;16(NA). PMC11816792, F3

LncRNAs involved in diabetic foot ulcer healing. Adequate blood supply to the damaged tissue in diabetic foot ulcers is one of the most essential wound-healing processes, which is promoted by lncRNA H19, LINC01435, MALAT1, and linc00511. LncRNA H19 supports angiogenesis through histone methylation mediated by the Enhancer of Zeste Homolog 2 (EZH2) and modulation of the HIF-1α signaling pathway. MALAT1 enhances VEGF expression, Linc00511 reduces PAQR3 and increases Twist1, and the reduction of LINC01435 leads to decreased nuclear translocation of YY1, causing knockdown of HDAC8, thereby supporting angiogenesis. To regenerate the damaged tissue and return to its normal morphology, some cells involved in wound healing need to migrate. lncRNAs H19, MALAT1, and CASC2 promote the migration of these cells. H19 does this by inhibiting miR-152-3p and increasing PTEN expression. MALAT1 supports migration through the inhibition of miR-374a-5p, and CASC2 by inhibiting miRNA 155, both enhancing HIF-1α expression and supporting cell migration and proliferation. The regeneration of ECM and extracellular space is another primary step in the wound healing, which can be related to lncRNAs URIDS, MALAT1, and H19. Reducing URIDS promotes collagen production by increasing Plod1 protein stability. MALAT1 accelerates the expression of MFGE8 through inhibition of miR-1914-3p. By recruiting SRF to the CTGF promoter region, H19 increases its expression and accelerates cell proliferation, ECM regeneration, and diabetic foot ulcer healing. To properly heal wounds, inflammation must be regulated alongside other wound healing-promoting factors. LncHAR1B supports diabetic foot ulcer healing by increasing BHLHE23, which regulates KLF4, a gene that inhibits inflammation

Text mining of the figure suggests these Homo sapiens genes: LINC01435, HDAC8, H19, EZH2, SRF, TWIST1, MALAT1, LINC00511, PAQR3, KLF4, BHLHE23, HAR1B, CASC2
